# Stuve-Wiedemann syndrome
KEGG disease H00462
Category: Congenital malformation

Stuve-Wiedemann syndrome is an autosomal recessively inherited disorder characterized by congenital bone dysplasia like bowing of the long bones. Mutations in LIFR result in this disease.

Genes
(STWS1) LIFR (LIF receptor subunit alpha)
(STWS2) IL6ST (interleukin 6 cytokine family signal transducer)

Pathways
JAK-STAT signaling pathway (hsa04630)

Networks
JAK-STAT signaling (nt06518)

Classification
Human diseases in ICD-11 classification > 20 Developmental anomalies > Multiple developmental anomalies or syndromes > LD24  Syndromes with skeletal anomalies as a major feature
Pathway-based classification of diseases > Signal transduction > nt06518  JAK-STAT signaling

Cross-references
ICD-11: LD24.C
MeSH: C537502
OMIM: 601559 619751

References
Wiedemann HR and Stuve A. Stuve-Wiedemann syndrome: update and historical footnote. PMID:8723080
Gaspar IM et al. Long-term follow-up in Stuve-Wiedemann syndrome: a clinical report. Am J Med Genet A 146A:1748-53 (2008) doi:10.1002/ajmg.a.32325
Dagoneau N et al. Null leukemia inhibitory factor receptor (LIFR) mutations in Stuve-Wiedemann/Schwartz-Jampel type 2 syndrome. Am J Hum Genet 74:298-305 (2004) PMID:14740318 [STWS1]
Chen YH et al. Absence of GP130 cytokine receptor signaling causes extended Stuve-Wiedemann syndrome. J Exp Med 217:133568 (2020) PMID:31914175 [STWS2]
